One subsystem of iECABU_c1320, a genome-scale metabolic model of Escherichia coli ABU 83972: 47 reactions and 25 genes.

- 1,4-alpha-D-glucan [extracellular space] -> 1,4-alpha-D-glucan [periplasm]. 1,4-alpha-D-glucan transport via diffusion (extracellular to periplasm) irreversible (EC 2.4.1.161), encoded by lamB.
- N-Acetylneuraminate [extracellular space] <-> N-Acetylneuraminate [periplasm]. N-acetylneuraminate transport via diffusion (extracellular to periplasm), encoded by yjhA or ompF or ECABU_c25510.
- Adenosine [extracellular space] <-> Adenosine [periplasm]. Adenosine transport via diffusion (extracellular to periplasm), encoded by tsx1.
- Adenosylcobalamin [extracellular space] + H+ [periplasm] -> Adenosylcobalamin [periplasm] + H+ [cytosol]. Adenosylcobalimin transport via ton system (extermal), encoded by btuB and (tonB and exbD and exbB).
- Aerobactin minus Fe3 [periplasm] + H+ [periplasm] -> Aerobactin minus Fe3 [extracellular space] + H+ [cytosol]. Aerobactin secretion (to extracellular), no gene assigned.
- Aerobactin [extracellular space] + H+ [periplasm] -> Aerobactin [periplasm] + H+ [cytosol]. Aerobactin transport via ton system (extracellular), no gene assigned.
- Cobinamide [extracellular space] + H+ [periplasm] -> Cobinamide [periplasm] + H+ [cytosol]. Cobinamide transport via ton system (extermal), encoded by btuB and (tonB and exbD and exbB).
- Cob(I)alamin [extracellular space] + H+ [periplasm] -> Cob(I)alamin [periplasm] + H+ [cytosol]. Cob(1)alamin transport via ton system (extermal), encoded by btuB and (tonB and exbD and exbB).
- Chloramphenicol [periplasm] + H+ [periplasm] -> Chloramphenicol [extracellular space] + H+ [cytosol]. Chloramphenicol transport via TolC system, encoded by acrA and ECABU_c27800 and tolC.
- Coprogen [extracellular space] + H+ [periplasm] -> Coprogen [periplasm] + H+ [cytosol]. Coprogen transport via ton system (extracellular), encoded by fhuE and (tonB and exbD and exbB).
- Deoxyadenosine [extracellular space] <-> Deoxyadenosine [periplasm]. Deoxyadenosine transport via diffusion (extracellular to periplasm), encoded by tsx1.
- Deoxycytidine [extracellular space] <-> Deoxycytidine [periplasm]. Deoxycytidine transport via diffusion (extracellular to periplasm), encoded by tsx1.
- Dodecanoate (n-C12:0) [extracellular space] -> Dodecanoate (n-C12:0) [periplasm]. Fatty acid (dodecanoate) transport via facilitated irreversible diffusion (extracellular to periplasm), encoded by fadL.
- Doxorubicin [periplasm] + H+ [periplasm] -> Doxorubicin [extracellular space] + H+ [cytosol]. Doxorubicin transport via TolC system, encoded by acrA and ECABU_c27800 and tolC.
- Deoxyuridine [extracellular space] <-> Deoxyuridine [periplasm]. Deoxyuridine transport via diffusion (extracellular to periplasm), encoded by tsx1.
- Cu+ [cytosol] + H+ [extracellular space] -> Cu+ [extracellular space] + H+ [cytosol]. Copper transport out via proton antiport, encoded by cusC and cusF and cusB and cusA.
- Fe-enterobactin [extracellular space] + H+ [periplasm] -> Fe-enterobactin [periplasm] + H+ [cytosol]. Fe-enterobactin transport via ton system (extracellular), encoded by fepA and (tonB and exbD and exbB).
- Generic ferrioxamine-Fe-III [extracellular space] + H+ [periplasm] -> Generic ferrioxamine-Fe-III [periplasm] + H+ [cytosol]. Ferroxamine transport via ton system (extracellular), encoded by fhuA and (tonB and exbD and exbB).
- Fe(III)dicitrate [extracellular space] + H+ [periplasm] -> Fe(III)dicitrate [periplasm] + H+ [cytosol]. Ferric-dicitrate transport via ton system (extracellular), encoded by fecA and (tonB and exbD and exbB).
- Ferric 2,3-dihydroxybenzoylserine [extracellular space] + H+ [periplasm] -> Ferric 2,3-dihydroxybenzoylserine [periplasm] + H+ [cytosol]. Ferric 2,3-dihydroxybenzoylserine transport via ton system (extracellular), encoded by (ybiL and (tonB and exbD and exbB)) or (cirA and (tonB and exbD and exbB)).
- Fe(III)hydroxamate [extracellular space] + H+ [periplasm] -> Fe(III)hydroxamate [periplasm] + H+ [cytosol]. Fe(III)hydroxamine transport via ton system (extracellular), encoded by fhuA and (tonB and exbD and exbB).
- Ferrichrome [extracellular space] + H+ [periplasm] -> Ferrichrome [periplasm] + H+ [cytosol]. Ferrichrome transport via ton system (extracellular), encoded by fhuA and (tonB and exbD and exbB).
- Fusidic acid [periplasm] + H+ [periplasm] -> Fusidic acid [extracellular space] + H+ [cytosol]. Fusidic acid transport via TolC system, encoded by acrA and ECABU_c27800 and tolC.
- D-Glucose [extracellular space] -> D-Glucose [periplasm]. Glucose transport via diffusion (extracellular to periplasm), encoded by lamB.
- Guanine [extracellular space] <-> Guanine [periplasm]. Guanine transport via diffusion (extracellular to periplasm), encoded by tsx1.
- Hexadecanoate (n-C16:0) [extracellular space] -> Hexadecanoate (n-C16:0) [periplasm]. Hexadecanoate transport via facilitated irreversible diffusion (extracellular to periplasm), encoded by fadL.
- Hexadecenoate (n-C16:1) [extracellular space] -> Hexadecenoate (n-C16:1) [periplasm]. Hexadecenoate transport via facilitated irreversible diffusion (extracellular to periplasm), encoded by fadL.
- Inosine [extracellular space] <-> Inosine [periplasm]. Inosine transport via diffusion (extracellular to periplasm), encoded by tsx1.
- Maltohexaose [extracellular space] -> Maltohexaose [periplasm]. Maltohexaose transport via diffusion (extracellular to periplasm) irreversible, encoded by lamB.
- Maltopentaose [extracellular space] -> Maltopentaose [periplasm]. MaltopentaoseMaltotriose transport via diffusion (extracellular to periplasm) irreversible, encoded by lamB.
- Maltotriose [extracellular space] -> Maltotriose [periplasm]. Maltotriose transport via diffusion (extracellular to periplasm) irreversible, encoded by lamB.
- Maltotetraose [extracellular space] -> Maltotetraose [periplasm]. MaltotetraoseMaltotriose transport via diffusion (extracellular to periplasm) irreversible, encoded by lamB.
- Maltose [extracellular space] -> Maltose [periplasm]. MaltoseMaltotriose transport via diffusion (extracellular to periplasm) irreversible, encoded by lamB.
- H+ [periplasm] + Minocycline [periplasm] -> H+ [cytosol] + Minocycline [extracellular space]. Minocycline transport via TolC system, encoded by acrA and ECABU_c27800 and tolC.
- Myo-Inositol hexakisphosphate [extracellular space] -> Myo-Inositol hexakisphosphate [periplasm]. Myo-inositol phosphate transport via diffusion (extracellular to periplasm), no gene assigned.
- Octadecanoate (n-C18:0) [extracellular space] -> Octadecanoate (n-C18:0) [periplasm]. Octadecanoate transport via facilitated irreversible diffusion (extracellular to periplasm), encoded by fadL.
- Octadecenoate (n-C18:1) [extracellular space] -> Octadecenoate (n-C18:1) [periplasm]. Octadecenoate (n-C18:1) transport via facilitated irreversible diffusion (extracellular to periplasm), encoded by fadL.
- Protoheme [periplasm] -> Protoheme [extracellular space]. Protoheme transport irreversible out via diffusion (periplasm to extracellular), no gene assigned.
- Tetradecanoate (n-C14:0) [extracellular space] -> Tetradecanoate (n-C14:0) [periplasm]. Tetradecanoate transport via facilitated irreversible diffusion (extracellular to periplasm), encoded by fadL.
- Tetradecenoate (n-C14:1) [extracellular space] -> Tetradecenoate (n-C14:1) [periplasm]. Tetradecenoate transport via facilitated irreversible diffusion (extracellular to periplasm), encoded by fadL.
- H+ [periplasm] + Tetracycline [periplasm] -> H+ [cytosol] + Tetracycline [extracellular space]. Tetracycline transport via TolC system, encoded by acrA and ECABU_c27800 and tolC.
- Uridine [extracellular space] <-> Uridine [periplasm]. Uridine transport via diffusion (extracellular to periplasm), encoded by tsx1.
- 4-Hydroxyphenylacetate [extracellular space] <-> 4-Hydroxyphenylacetate [periplasm]. 4-hydroxyphenylacetate transport via diffusion (extracellular to periplasm), encoded by phoE or ompF or ompN or ECABU_c25510.
- Novobiocin [extracellular space] <-> Novobiocin [periplasm]. Novobiocin transport via diffusion (extracellular to periplasm), spontaneous (no gene).
- H+ [periplasm] + Novobiocin [periplasm] -> H+ [cytosol] + Novobiocin [extracellular space]. Novobiocin transport via TolC system, encoded by acrA and ECABU_c27800 and tolC.
- Rifampin [extracellular space] <-> Rifampin [periplasm]. Rifampin transport via diffusion (extracellular to periplasm), spontaneous (no gene).
- H+ [periplasm] + Rifampin [periplasm] -> H+ [cytosol] + Rifampin [extracellular space]. Rifampin transport via TolC system, encoded by acrA and ECABU_c27800 and tolC.

Genes: lamB, yjhA, ompF, ECABU_c25510, tsx1, btuB, tonB, exbD, exbB, acrA, ECABU_c27800, tolC, fhuE, fadL, cusC, cusF, cusB, cusA, fepA, fhuA, fecA, ybiL, cirA, phoE, ompN

Subsystem: Transport, Outer Membrane